EC 3.2.1.120: oligoxyloglucan beta-glycosidase

Reaction catalysed:
- Hydrolysis of (1->4)-beta-D-glucosidic links in oligoxyloglucans so as to remove successive isoprimeverose [i.e. alpha-xylo-(1->6)-beta-D-glucosyl-] residues from the non-reducing chain ends
Other names: isoprimeverose-producing oligoxyloglucan hydrolase
Class: Hydrolases (EC 3.-.-.-) > Glycosylases (EC 3.2.-.-) > Glycosidases, i.e. enzymes hydrolyzing O- and S-glycosyl compounds (EC 3.2.1.-)
